Pathway: protoporphyrin-IX biosynthesis
Organism: Nitrosospira multiformis (strain ATCC 25196 / NCIMB 11849 / C 71)

Class: Porphyrin-containing compound metabolism

Sub-pathway: 5-aminolevulinate from L-glutamyl-tRNA(Glu)
Step 1 of 2: Glutamyl-tRNA reductase, gene hemA (Nmul_A2642), UniProt Q2Y5P2, EC 1.2.1.70
  (S)-4-amino-5-oxopentanoate + tRNA(Glu) + NADP(+) = L-glutamyl-tRNA(Glu) + NADPH + H(+) [RHEA:12344]
  Function: Catalyzes the NADPH-dependent reduction of glutamyl-tRNA(Glu) to glutamate 1-semialdehyde (GSA).
  Evidence for the pathway: by sequence model
Step 2 of 2: Glutamate-1-semialdehyde 2,1-aminomutase, gene hemL (Nmul_A2629), UniProt Q2Y5Q5, EC 5.4.3.8
  (S)-4-amino-5-oxopentanoate = 5-aminolevulinate [RHEA:14265]
  Cofactors: pyridoxal 5'-phosphate
  Location: Cytoplasm
  Evidence for the pathway: by sequence model

Sub-pathway: coproporphyrinogen-III from 5-aminolevulinate
Step 4 of 4: Uroporphyrinogen decarboxylase, gene hemE (Nmul_A0705), UniProt Q2YB59, EC 4.1.1.37
  uroporphyrinogen III + 4 H(+) = coproporphyrinogen III + 4 CO2 [RHEA:19865]
  Location: Cytoplasm
  Function: Catalyzes the decarboxylation of four acetate groups of uroporphyrinogen-III to yield coproporphyrinogen-III.
  Evidence for the pathway: by sequence model
